Thirty Years’ History since the Discovery of Pax6: From Central Nervous System Development to Neurodevelopmental Disorders
Thirty Years’ History since the Discovery of Pax6: From Central Nervous System Development to Neurodevelopmental Disorders. Shohei Ochi, et al. Int J Mol Sci. 2022 Jun;23(11):6115. PMC9181425, F4

The function of Pax6 and downstream genes. (A) Subcellular gene localization in radial glial (RG) cells. Genes localized in the cell nucleus, cytoplasm, and apical and basal endfeet. The graphical diagram has been redrawn from []. (B) Downstream genes regulated by Pax6 and their roles. Pax6 regulates Fabp7, Ninein, and Lewis X, which are involved in stem cell self-renewal. Pax6 induces Ngn2, Tbr2, and Dmrta1, which induce neural differentiation. (C) The Pax6–Ninein network regulates interkinetic nuclear migration (INM) during cell-cycle progression in neuroepithelial cells. The microtubule cytoskeleton plays an important role in INM, in which the nuclei of neuroepithelial cells move apically during G2 phase and basally during G1 phase. Ninein, downstream of Pax6, anchors microtubules during elevator movements to control the dynamics of INM. The graphical diagram has been redrawn from []. (D) Pax6–Notch interaction for neurogenic programs in the developing mouse cortex. Pax6-dependent neural differentiation by Notch signaling inhibition generates deeper layer (DL) neurons in the early neurogenic phase. Pax6-dependent self-renewal of the RG cells which give rise to upper layer (UL) neurons occurs in the middle/late neurogenic phase when Notch signaling is absent. In this way, the Pax6–Notch pathway coordinates the balance between self-renewal and neural differentiation. The graphical diagram has been redrawn from [].

Automatic matches of the figure's words to Homo sapiens gene names (unchecked): CCND2, PAX6, NEUROG2, SOX2, HES1, HES5, REST, DMRTA1, CDH2, DSCAM, LZTS1, TBR1, CUX2
Automatic matches of the figure's words to Mus musculus gene names (unchecked): Ccnd2, Pax6, Neurog2, Sox2, Hes1, Hes5, Rest, Dmrta1, Cdh2, Dscam, Lzts1, Tbr1, Cux2
